SLC18A1 (Homo sapiens): relations recorded in Comparative Toxicogenomics Database
Pathway Commons computed the links between genes from records about chemicals. Many just mean that two genes share a chemical or a treatment in the cited papers.

SLC18A1 catalyses a step that follows the step catalysed by CAT [PMID 8245983, 11435997]; HTR1D [PMID 8245983, 17203304]; ITGB3 [PMID 8245983, 16724005, 17203304]; MAOA [PMID 8245983, 18405062]; PARP1 [PMID 8245983, 21990073]; SLC6A4 [PMID 8245983, 17203304]; TPH1 [PMID 8245983, 17203304, 18405062].
SLC18A1 is affected by (R)-noradrenaline [PMID 8245983]; 2-methylcholine [PMID 21179406]; 2-phenylethylamine [PMID 8245983]; CGP 52608 [PMID 28238834]; N-methyl-4-phenylpyridinium [PMID 8245983]; Resveratrol [PMID 23557933]; Tetrabenazine [PMID 8245983]; U0126 [PMID 12710931]; all-trans-retinoic acid [PMID 33167477]; benzo[a]pyrene [PMID 27901495]; dopamine [PMID 8245983]; histamine [PMID 8245983]; permethrin [PMID 37047231]; propanal [PMID 26079696]; reserpine [PMID 8245983].
SLC18A1 is in a complex with RORA.